Kinetic measurements of one enzymatic reaction
Alicyclobacillus acidocaldarius: squalene---hopene cyclase (EC 5.4.99.17), shc (P33247). Source: Site-directed mutagenesis experiments on the putative deprotonation site of squalene-hopene cyclase from Alicyclobacillus acidocaldarius (PMID 15056909).
  forward direction
  forward direction; rate law Michaelis-Menten; recombinant; pH 6, 45 °C; kcat/Km(Squalene) 1.008e+04 M^-1 s^-1, concentration(unknown compound) 0.001 mg/ml, kcat 0.1633 s^-1, Km(Squalene) 1.62e-05 M

Reaction: H2O + Squalene <-> Diplopterol (SABIO-RK)
Pathways: Biosynthesis of secondary metabolites; Sesquiterpenoid and triterpenoid biosynthesis; Ubiquinone and other terpenoid-quinone biosynthesis
KEGG Reaction: R07323
MetaNetX Reaction: MNXR146457
Rhea Reaction: 16563
MetaCyc Reaction: RXN-4961